4-O-beta-D-Mannopyranosyl-D-glucopyranose (cpd21469) in ModelSEED biochemistry

formula C12H22O11, charge 0, mass 342.0; SMILES OC[C@H]1O[C@@H](O[C@H]2[C@H](O)[C@@H](O)C(O)O[C@@H]2CO)[C@@H](O)[C@@H](O)[C@@H]1O; InChIKey GUBGYTABKSRVRQ-OKIQBEFVSA-N

Synonyms: (Glc)1 (Man)1; Manbeta1->4Glc; beta-D-Man-(1->4)-D-Glc; beta-D-mannopyranosyl-(1->4)-D-glucopyranose; beta-D-mannosyl-(1->4)-D-glucose; beta-D-mannosyl-(1->4)-beta-D-glucose; mannosylglucose

KEGG C20236; MetaCyc CPD-14017; ChEBI 64351

Formed in:
- H2O [inside] + ATP [inside] + 4-O-beta-D-Mannopyranosyl-D-glucopyranose [outside] => ADP [inside] + Phosphate [inside] + H+ [inside] + 4-O-beta-D-Mannopyranosyl-D-glucopyranose [inside] (rxn18550, EC 3.6.3.18)
- mannobiose <=> 4-O-beta-D-Mannopyranosyl-D-glucopyranose (rxn47963)
Consumed in:
- Phosphate + 4-O-beta-D-Mannopyranosyl-D-glucopyranose <=> D-Glucose + D-Mannose1-phosphate (rxn16786, EC 2.4.1.281)
- Phosphate + 4-O-beta-D-Mannopyranosyl-D-glucopyranose <=> beta-D-Glucose + D-Mannose1-phosphate (rxn16787, EC 2.4.1.281)
- Phosphate + 4-O-beta-D-Mannopyranosyl-D-glucopyranose <=> D-Mannose1-phosphate + alpha-D-Glucose (rxn16788, EC 2.4.1.281)
- Phosphate + 4-O-beta-D-Mannopyranosyl-D-glucopyranose <=> D-Mannose1-phosphate + D-Glucose (rxn23285, EC 2.4.1.281)